# High-throughput cluster 197
Organism: Saccharomyces cerevisiae S288C
Source: YHTP2008, clusters from affinity purification and mass spectrometry

Subunits:
1. CAC2
2. MSI1
3. RLF2

Related known complex: chromatin  assembly complex (CAC)